Left side:
- 1-hexadecanoyl-2-(4Z,7Z,10Z,13Z,16Z,19Z-docosahexaenoyl)-sn-glycero-3-phosphocholine: CHEBI:74963; formula C46H80NO8P, charge 0; SMILES CC/C=C\C/C=C\C/C=C\C/C=C\C/C=C\C/C=C\CCC(=O)O[C@H](COC(=O)CCCCCCCCCCCCCCC)COP(=O)([O-])OCC[N+](C)(C)C
- H2O [water]: CHEBI:15377; formula H2O, charge 0; SMILES O
Right side:
- 2-(4Z,7Z,10Z,13Z,16Z,19Z-docosahexaenoyl)-sn-glycero-3-phosphocholine [2-(4Z,7Z,10Z,13Z,16Z,19Z)-docosahexaenoyl-sn-glycero-3-phosphocholine]: CHEBI:76085; formula C30H50NO7P, charge 0; SMILES CC/C=C\C/C=C\C/C=C\C/C=C\C/C=C\C/C=C\CCC(=O)O[C@H](CO)COP(=O)([O-])OCC[N+](C)(C)C
- hexadecanoate: CHEBI:7896; formula C16H31O2, charge -1; SMILES CCCCCCCCCCCCCCCC(=O)[O-]
- H(+) [hydron]: CHEBI:15378; formula H, charge 1; SMILES [H+]
Reaction SMILES (left to right): CC/C=C\C/C=C\C/C=C\C/C=C\C/C=C\C/C=C\CCC(=O)O[C@H](COC(=O)CCCCCCCCCCCCCCC)COP(=O)([O-])OCC[N+](C)(C)C.[H]O[H]>>CC/C=C\C/C=C\C/C=C\C/C=C\C/C=C\C/C=C\CCC(=O)O[C@H](CO)COP(=O)([O-])OCC[N+](C)(C)C.CCCCCCCCCCCCCCCC(=O)[O-].[H+]
Status: approved, chemically balanced.

Enzymes curated in Swiss-Prot (4 proteins, 4 organisms):
- Homo sapiens (Human): PNPLA8, Calcium-independent phospholipase A2-gamma (Q9NP80; physiological direction left-to-right; experimental; PMID:15908428)
- Mus musculus (Mouse): Pnpla8, Calcium-independent phospholipase A2-gamma (Q8K1N1; physiological direction left-to-right; by similarity)
- Oryctolagus cuniculus (Rabbit): PNPLA8, Calcium-independent phospholipase A2-gamma (Q5XTS1; physiological direction left-to-right; by similarity)
- Rattus norvegicus (Rat): Pnpla8, Calcium-independent phospholipase A2-gamma (D3ZRC4; physiological direction left-to-right; by similarity)

Literature: PMID:15908428

These participants make up RHEA:41063: 1-hexadecanoyl-2-(4Z,7Z,10Z,13Z,16Z,19Z-docosahexaenoyl)-sn-glycero-3-phosphocholine + H2O = 2-(4Z,7Z,10Z,13Z,16Z,19Z-docosahexaenoyl)-sn-glycero-3-phosphocholine + hexadecanoate + H(+)
